A compound

[Properties]
Formula: C17H19NO4
Exact mass: 301.1314
Mol weight: 301.34

Name of this compound: Powelline
KEGG compound C12163
Also called: 1,2-Didehydro-7-methoxycrinan-3arpha-ol

[Cross-references]
CAS: 7363-25-9
PubChem: 14310
KNApSAcK: C00024429
NIKKAJI: J14.269G
